IKZF5 (Homo sapiens): relations recorded in Comparative Toxicogenomics Database

IKZF5 is affected by N(alpha)-methyl-L-tryptophan [PMID 31054353]; aflatoxin B1 [PMID 27153756]; benzo[a]pyrene [PMID 27901495]; cisplatin [PMID 27392435, 27594783]; copper(II) sulfate [PMID 19549813]; crocidolite asbestos [PMID 18687144]; cyclosporin A [PMID 20106945, 25562108, 27989131]; cylindrospermopsin [PMID 24921660]; dimethylarsinous acid [PMID 23487506]; doxorubicin [PMID 29803840]; methylmercury chloride [PMID 28001369]; ozone [PMID 35430440]; paracetamol [PMID 21420995, 33387578]; resorcinol [PMID 22623647]; sunitinib [PMID 31533062]; urethane [PMID 28818685]; valproic acid [PMID 23179753, 25979313]; zoledronic acid [PMID 20977926].